GSK1016790A
Type: chemical
Organism: Homo sapiens
Identifier: CID:23630211

Targets:
GSK1016790A (chemical) up-regulates the activity of TRPV4 by binding. PMID 23021218